MNXR191872: S-adenosyl-L-methionine:6-demethylmitomycin-A 6-O-methyltransferase

Reaction: S-adenosyl-L-homocysteine (MNXM1102167) + mitomycin A (MNXM1107808) + H(+) (MNXM1) = 7-demethylmitomycin A (MNXM1107804) + S-adenosyl-L-methionine (MNXM1363767)
Mass and charge balanced.
EC numbers: 2.1.1.316 (mitomycin 6-O-methyltransferase)

The same reaction in each source database:
- KEGG R11191 (S-adenosyl-L-methionine:6-demethylmitomycin-A 6-O-methyltransferase): S-Adenosyl-L-methionine + 7-Demethylmitomycin A <=> S-Adenosyl-L-homocysteine + Mitomycin A
- MetaCyc RXN-16271: S-adenosyl-L-methionine + 6-demethylmitomycin A => S-adenosyl-L-homocysteine + mitomycin A
